18-Oxooleate (cpd20870) in ModelSEED biochemistry

formula C18H31O3, charge -1, mass 296.0; SMILES O=CCCCCCCC/C=C\CCCCCCCC(=O)[O-]; InChIKey SNOSCANYFCXCGY-UPHRSURJSA-M

Synonyms: 18-oxo-9Z-octadecenoate; 18-oxo-octadec-9-enoic acid; 18-oxo-oleate

KEGG C19617; MetaCyc 18-OXOOLEATE

Formed in:
- 18-Hydroxyoleate => 2 H+ + 18-Oxooleate (rxn16293, EC 1.1.-.-)
- NADP + 18-Hydroxyoleate <=> NADPH + H+ + 18-Oxooleate (rxn23772, EC 1.1.1.-)
- 18-Oxooleate [outside] <=> 18-Oxooleate [inside] (rxn29350)
- O2 + 18-Hydroxyoleate => H2O2 + 18-Oxooleate (rxn37247)
Consumed in:
- 18-Oxooleate => Octadec-9-ene-1,18-dioic-acid (rxn16296, EC 1.2.-.-)
- H2O + NADP + 18-Oxooleate => NADPH + 2 H+ + Octadec-9-ene-1,18-dioic-acid (rxn23773, EC 1.2.1.-)
- NADP + 18-Oxooleate => NADPH + Octadec-9-ene-1,18-dioic-acid (rxn30804)